bergamottin
Homo sapiens, Comparative Toxicogenomics Database, MeSH C068337

Bergamottin results in increased activity of protein:
- AHR, NR1I2, NR1I3 (PMID 21924250)

Bergamottin results in decreased activity of protein:
- CYP1B1 (PMID 15861043)
- CYP2B6 (PMID 15769884)
- CYP3A4 (PMID 11451028)

Bergamottin results in increased expression of mRNA:
- ABCB1, CYP3A4 (PMID 19148864)

Bergamottin results in increased expression of protein:
- ABCB1 (PMID 19148864)

Bergamottin results in decreased expression of mRNA:
- CD74 (PMID 18818744)

Bergamottin results in decreased activity of protein polymorphism:
- CYP1B1 (PMID 15861043)

Interactions in context:
- bergamottin inhibits the reaction [CYP1B1 protein results in increased oxidation of benzo(a)pyrene 7,8-dihydrodiol] (PMID 15861043)
- UGT1A1 protein results in increased glucuronidation of bergamottin analog (PMID 14557274)
- UGT1A10 protein results in increased glucuronidation of bergamottin analog (PMID 14557274)
- UGT1A7 protein results in increased glucuronidation of bergamottin analog (PMID 14557274)
- UGT1A8 protein results in increased glucuronidation of bergamottin analog (PMID 14557274)
- UGT1A9 protein results in increased glucuronidation of bergamottin analog (PMID 14557274)

Effects on cell and tissue processes:
- bergamottin inhibits the reaction [[CYP1A1 protein results in increased susceptibility to Aflatoxin B1] which results in decreased cellular metabolic process], in Bronchi, Epithelial Cells, Cell Line, Transformed (PMID 38382706)
